gentamicin C
Mus musculus, Comparative Toxicogenomics Database, MeSH C100093

Gentamicin C results in increased expression of mRNA:
- Slc2a1 (PMID 12927799)

Gentamicin C results in decreased expression of mRNA:
- Slc5a1 (PMID 12927799)

Gentamicin C results in decreased expression of protein:
- Slc5a1 (PMID 12927799)

Interactions in context:
- [gentamicin C results in decreased expression of SLC5A1 protein] which results in decreased uptake of Glucose (PMID 12927799)
